Irani2015 - Genome-scale metabolic model of P.pastoris N-glycosylation (BioModels BIOMD0000001096): Lysine degradation
Organism: Komagataella pastoris
13 reactions and 10 genes.

1. L-2-Aminoadipate-6-semialdehyde:NAD+ 6-oxidoreductase (r161)
   H2O_H2O + NAD+_C21H27N7O14P2 + L-2-Aminoadipate 6-semialdehyde_C6H11NO3 → NADH_C21H29N7O14P2 + H+_H + L-2-Aminoadipate_C6H11NO4  (cytosol)
   Genes: PAS_chr1-4_0153

2. 2-oxoadipate dehydrogenase complex (r174)
   NAD+_C21H27N7O14P2 + CoA_C21H36N7O16P3S + 2-Oxoadipate_C6H8O5 → NADH_C21H29N7O14P2 + H+_H + CO2_CO2 + Glutaryl-CoA_C26H42N7O19P3S  (cytosol)
   Genes: (PAS_chr2-1_0089) or (PAS_chr1-3_0094)

3. Glutaryl-CoA:(acceptor) 2,3-oxidoreductase (r233)
   NAD+_C21H27N7O14P2 + Glutaryl-CoA_C26H42N7O19P3S → NADH_C21H29N7O14P2 + H+_H + CO2_CO2 + Crotonoyl-CoA_C25H40N7O17P3S  (cytosol)

4. (S)-3-Hydroxybutanoyl-CoA hydro-lyase (r904)
   H2O_H2O + Crotonoyl-CoA_C25H40N7O17P3S → (S)-3-Hydroxybutanoyl-CoA_C25H42N7O18P3S  (cytosol)

5. (S)-3-Hydroxybutanoyl-CoA:NAD+ oxidoreductase (r59)
   NAD+_C21H27N7O14P2 + (S)-3-Hydroxybutanoyl-CoA_C25H42N7O18P3S → NADH_C21H29N7O14P2 + H+_H + Acetoacetyl-CoA_C25H40N7O18P3S  (cytosol)

6. histone-lysine N-methyltransferase (r299)
   Protein lysine_C7H13N3O2R2 + S-Adenosyl-L-methionine_C15H22N6O5S → Protein N6-methyl-L-lysine_C8H15N3O2R2 + S-Adenosyl-L-homocysteine_C14H20N6O5S  (cytosol)
   Genes: (PAS_chr1-4_0287) or (PAS_chr2-2_0494) or (PAS_chr3_1133)

7. S-Adenosyl-L-methionine:cytochrome-c-L-lysine N6-methyltransferase (r297)
   S-Adenosyl-L-methionine_C15H22N6O5S + Protein N6-methyl-L-lysine_C8H15N3O2R2 → S-Adenosyl-L-homocysteine_C14H20N6O5S + Protein N6,N6-dimethyl-L-lysine_C9H17N3O2R2  (cytosol)
   Genes: (PAS_chr2-2_0494) or (PAS_chr3_1133)

8. S-Adenosyl-L-methionine:cytochrome-c-L-lysine N6-methyltransferase (r298)
   S-Adenosyl-L-methionine_C15H22N6O5S + Protein N6,N6-dimethyl-L-lysine_C9H17N3O2R2 → S-Adenosyl-L-homocysteine_C14H20N6O5S + Protein N6,N6,N6-trimethyl-L-lysine_C10H20N3O2R2  (cytosol)
   Genes: (PAS_chr2-2_0494) or (PAS_chr3_1133)

9. Hydrolases (r778)
   2 H2O_H2O + Protein N6,N6,N6-trimethyl-L-lysine_C10H20N3O2R2 → N6,N6,N6-Trimethyl-L-lysine_C9H20N2O2 + 2 Protein_C2H4NO2R(C2H2NOR)n  (cytosol)
   Genes: (PAS_chr1-4_0187) or (PAS_chr4_0874)

10. N6,N6,N6-Trimethyl-L-lysine,2-oxoglutarate:oxygen oxidoreductase (r114)
   2-Oxoglutarate_C5H6O5 + Oxygen_O2 + N6,N6,N6-Trimethyl-L-lysine_C9H20N2O2 → CO2_CO2 + Succinate_C4H6O4 + 3-Hydroxy-N6,N6,N6-trimethyl-L-lysine_C9H21N2O3  (cytosol)

11. 3-hydroxy-6-N-trimethyllysine aldolase (r871)
   3-Hydroxy-N6,N6,N6-trimethyl-L-lysine_C9H21N2O3 → 4-Trimethylammoniobutanal_C7H16NO + Glycine_C2H5NO2  (cytosol)

12. 4-Trimethylammoniobutanal:NAD+ 1-oxidoreductase (r157)
   H2O_H2O + NAD+_C21H27N7O14P2 + 4-Trimethylammoniobutanal_C7H16NO → NADH_C21H29N7O14P2 + H+_H + 4-Trimethylammoniobutanoate_C7H16NO2  (cytosol)

13. 4-Trimethylammoniobutanoate,2-oxoglutarate:oxygen oxidoreductase (r111)
   2-Oxoglutarate_C5H6O5 + Oxygen_O2 + 4-Trimethylammoniobutanoate_C7H16NO2 → Carnitine_C7H16NO3 + CO2_CO2 + Succinate_C4H6O4  (cytosol)
   Genes: (PAS_chr1-1_0127) or (PAS_chr1-4_0675)

Genes: PAS_chr1-1_0127, PAS_chr1-4_0675, PAS_chr1-4_0153, PAS_chr2-1_0089, PAS_chr1-3_0094, PAS_chr2-2_0494, PAS_chr3_1133, PAS_chr1-4_0287, PAS_chr1-4_0187, PAS_chr4_0874